Cav1: innate immunity interactions
Curated in InnateDB. Organism: Mus musculus.

Cav1 interacts with Bmpr2 (physical association). coimmunoprecipitation, smooth muscle cell, aorta, PMID 18725205
Cav1 interacts with Mir103-2 (transcriptional regulation; Mir103-2 rna). enzymatic study, epithelial cell, embryonic kidney cell line, PMID 21654750
Cav1 interacts with Tlr4 (physical association). coimmunoprecipitation, peritoneal macrophage, PMID 19265160
Complex of 3 interactors (physical association). anti bait coimmunoprecipitation, neuron, brain, PMID 17583757; cosedimentation through density gradient, hippocampus, PMID 14561756; anti bait coimmunoprecipitation, hippocampus, PMID 14561756